Possible Homo sapiens genes, matched automatically to the figure's text: MCAT

Caption: . Schematic of predicted lipid A and FASII biosynthetic pathway in A. baumannii ATCC 19606.
Paper: A pathway-directed positive growth restoration assay to facilitate the discovery of lipid A and fatty acid biosynthesis inhibitors in Acinetobacter baumannii. Daryl L. Richie, et al. PLoS One. 2018;13(3):e0193851. PMC5837183, Fig 1
Pathway figure: A pathway-directed positive growth restoration assay to facilitate the discovery of lipid A and fatty acid biosynthesis inhibitors in Acinetobacter baumannii
